Organism: Rattus norvegicus
Source: CORUM
Purification: coimmunoprecipitation
Reference: PMID 19844237

Subunits (2):
- Bace1 (beta-secretase 1): Beta-secretase 1
- Ubb (ubiquitin B): Polyubiquitin-B

Complex: BACE1-UBB complex
Synonyms: Brain, ischemic striatum
Functions: regulation of beta-amyloid formation
